Riboflavin
Organism: Homo sapiens

Receptors in cell-cell communication lists:
- SLC52A1 (Solute carrier family 52, riboflavin transporter, member 1): listed by MEBOCOST; metabolite transporter; PMID 30446350, 29122468
- SLC52A2 (Solute carrier family 52, riboflavin transporter, member 2): listed by MEBOCOST; metabolite transporter; PMID 31500345, 22864630